Unc13d (MGI:MGI:1917700)
Organism: Mus musculus
Type: Gene Ontology causal activity model

Annotated activities:
- Unc13d acts causally upstream of or within natural killer cell degranulation [mutant phenotype: PMID 17420270]
- Unc13d acts causally upstream of or within germinal center formation [mutant phenotype: PMID 17420270]
- Unc13d acts causally upstream of or within defense response to virus [mutant phenotype: PMID 17420270]
- Unc13d acts causally upstream of or within granuloma formation [mutant phenotype: PMID 17420270]
- Unc13d acts causally upstream of or within phagocytosis (occurs in bone marrow; occurs in macrophage) [mutant phenotype: PMID 17420270]